Organism: Homo sapiens
Source: CellChatDB complex, pathway

Members (16):
1. GRIA1, GRIA2, GRIA3, GRIA4, GRID2, GRIK1, GRIK2, GRIK3, GRM1, GRM2, GRM3, GRM4, GRM5, GRM6, GRM7, GRM8

Category: Glutamate